Vanillyl-alcohol degradation in Pseudomonas sp. (strain HR199 / DSM 7063)

Class: Xenobiotic degradation

Member: Vanillate O-demethylase oxygenase subunit, gene vanA, UniProt O05616, EC 1.14.13.82
  vanillate + NADH + O2 + H(+) = 3,4-dihydroxybenzoate + formaldehyde + NAD(+) + H2O [RHEA:13021]
  Cofactors: [2Fe-2S] cluster, Fe cation
Member: Vanillate O-demethylase oxidoreductase, gene vanB, UniProt O05617, EC 1.14.13.-
  Cofactors: FMN
